Isg15: innate immunity interactions
Curated in InnateDB. Organism: Mus musculus.

- Isg15 interacts with Irf8 (physical association; Irf8 dna, Isg15 dna). electrophoretic mobility supershift assay, myeloid progenitor cell, PMID 10981959
- Isg15 interacts with Stat1 (physical association; Isg15 dna). chromatin immunoprecipitation assays, pro-B cell, peripheral blood, PMID 18287094; chromatin immunoprecipitation assays, embryonic fibroblast cell line, PMID 15644321
- Isg15 physically associates with Isg15 (physical association; Isg15 as self, Isg15 as self). pull down, PMID 18606809
- Isg15 physically interacts with Irf3 (physical interaction; Isg15 dna). electrophoretic mobility shift assay, embryonic fibroblast cell line, PMID 17468758
- Setdb2 interacts with Isg15 (physical association; Isg15 dna). chromatin immunoprecipitation assay, macrophage, bone marrow-derived macrophage, PMID 26709698